MNXR110013: reaction in the MetaNetX namespace

Reaction: (S)-5-hydroxyisourate (MNXM1137) + H2O (WATER) = CO2 (MNXM13) + (S)-allantoin (MNXM91795)
Mass and charge balanced.
Compounds:
- (S)-5-hydroxyisourate (MNXM1137; metacycM:5-HYDROXYISOURATE), C5H4N4O4, charge 0, SMILES O=C1N=C2NC(=O)N[C@@]2(O)C(=O)N1
- H2O (WATER; mnx:WATER), H2O, charge 0, SMILES [H]O[H]
- CO2 (MNXM13; chebi:16526), CO2, charge 0, SMILES O=C=O
- (S)-allantoin (MNXM91795; chebi:15678), C4H6N4O3, charge 0, SMILES NC(=O)N[C@H]1NC(=O)NC1=O

The same reaction in each source database:
- KEGG R06064: 5-Hydroxyisourate + H+ + H2O <=> (S)-Allantoin + CO2
- ModelSEED rxn39598: H2O + 5-Hydroxyisourate = CO2 + (S)(+)-Allantoin
